UTP11 (SGD:S000001582)
Organism: Saccharomyces cerevisiae S288C
Type: Gene Ontology causal activity model

Annotated activities:
- UTP11 acts in endonucleolytic cleavage in 5'-ETS of tricistronic rRNA transcript (SSU-rRNA, 5.8S rRNA, LSU-rRNA) [PMID 15489292]
- UTP11 acts in endonucleolytic cleavage in ITS1 to separate SSU-rRNA from 5.8S rRNA and LSU-rRNA from tricistronic rRNA transcript (SSU-rRNA, 5.8S rRNA, LSU-rRNA) [PMID 15489292]
- UTP11 acts in endonucleolytic cleavage to generate mature 5'-end of SSU-rRNA from (SSU-rRNA, 5.8S rRNA, LSU-rRNA) [PMID 15489292]
- UTP11 has no recorded molecular function [GO_REF:0000015]
Other statements:
- UTP11 (located in nucleolus) [PMID 12068309]
- UTP11 (part of small-subunit processome) [PMID 12068309]